MNXR202780: reaction in the MetaNetX namespace

Reaction: 9-hydroxy-octadecanoate + 1,2-di-(9Z-octadecenoyl)-sn-glycerol = 1-(9Z-octadecenoyl)-sn-glycerol + 9-(9Z-octadecenoyloxy)-octadecanoate
Mass and charge balanced.
Compounds:
- 9-hydroxy-octadecanoate (MNXM104659; chebi:136286), C18H35O3, charge -1, SMILES CCCCCCCCCC(O)CCCCCCCC(=O)[O-]
- 1,2-di-(9Z-octadecenoyl)-sn-glycerol (MNXM741599; chebi:52333), C39H72O5, charge 0, SMILES CCCCCCCC/C=C\CCCCCCCC(=O)OC[C@H](CO)OC(=O)CCCCCCC/C=C\CCCCCCCC
- 1-(9Z-octadecenoyl)-sn-glycerol (MNXM1370566; chebi:75757), C21H40O4, charge 0, SMILES CCCCCCCC/C=C\CCCCCCCC(=O)OC[C@@H](O)CO
- 9-(9Z-octadecenoyloxy)-octadecanoate (MNXM163230; chebi:136282), C36H67O4, charge -1, SMILES CCCCCCCC/C=C\CCCCCCCC(=O)OC(CCCCCCCCC)CCCCCCCC(=O)[O-]

The same reaction in each source database:
- Rhea 77951: 9-hydroxy-octadecanoate + 1,2-di-(9Z-octadecenoyl)-sn-glycerol = 9-(9Z-octadecenoyloxy)-octadecanoate + 1-(9Z-octadecenoyl)-sn-glycerol
